Possible Homo sapiens genes, matched automatically to the figure's text: LINC02702, PITPNM1, PLN, PSMA1, PSMA2, PSMA3, PSMA4, PSMA5, PSMA6, PSMA7, PSMA8, PSMB1, PSMB10, PSMB2, PSMB3, PSMB4, PSMB5, PSMB6, PSMB7, PSMB8, PSMB9, PSMC1, PSMC2, PSMC3, PSMC4, PSMC5, PSMC6, PSMD1, PSMD10, PSMD11, PSMD12, PSMD13, PSMD14, PSMD2, PSMD3, PSMD4, PSMD5, PSMD6, PSMD7, PSMD8, PSMD9, PSME1, PSME2, PSME3, PSMF1, SEM1, USP5, RAB5A, SERPIND1, HLA-C, MTOR, AKT1, AKT2, AKT3, PIK3CA, PIK3CB, PIK3CD, PIK3CG, PIK3R3, PIK3R4, PIK3R5, PIK3R6, PIK3R1, PIK3R2

Caption: Schematic illustration of an NIR-II fluorescence image-guided light-triggerable vaccine combined with SV that enhances anticancer immunity through promoting both antigen cross-presentation and MHC II expression. The mice pretreated with SV were immunized with antigen-BPBBT-Lipo150 in the footpad. Under the NIR-II fluorescence imaging, the lymphatic drainage and distribution of the liposomal vaccines in the draining (popliteal) lymph node (PLN) were visualized so as to guide the NIR (808 nm) laser irradiation. Pretreatment with SV inhibits the Rab5 lipidation, leading to the arrested endosomal maturation and the prolonged antigen retention. The photothermal conversion effect of BPBBT disrupts the endolysosomal membrane to increase the release of antigens into the cytoplasm of DCs in DLNs, facilitating the MHC I cross-presentation pathway. Meanwhile, the laser-induced rupture of endolysosomes initiates autophagy, through which the MHC II molecules are loaded in the autophagosomes. The SV pretreatment inhibits the PI3K/AKT/mTOR pathway, further activating autophagy and augmenting the MHC II expression for DC maturation.
Paper: A rationally designed cancer vaccine based on NIR-II fluorescence image-guided light-triggered remote control of antigen cross-presentation and autophagy. Aihua Wu, et al. Acta Pharm Sin B. 2023 Jul;13(7):3121-3136. PMC10373097, S1
Pathway figure: Rationally designed cancer vaccine based on NIR-II fluorescence image-guided light-triggered remote control of antigen cross-presentation and autophagy
